MNXR176749: RXN-2207.c

Reaction: S-(4-Methylthiobutylthiohydroximoyl)-L-cysteine (MNXM5923) + 2 NADP(+) (MNXM5) + 2 H2O (WATER) = 4-Methylthiobutanaldoxime (MNXM722851) + O2 (MNXM735438) + L-cysteine (MNXM738068) + 2 NADPH (MNXM738702)
Not balanced or not checked.
Compounds:
- S-(4-Methylthiobutylthiohydroximoyl)-L-cysteine (MNXM5923; chebi:80983), C8H16N2O3S2, charge 0, SMILES CSCCC/C(=N/O)SC[C@H](N)C(=O)O
- NADP(+) (MNXM5; chebi:58349), C21H25N7O17P3, charge -3, SMILES NC(=O)C1=CC=C[N+]([C@@H]2O[C@H](COP(=O)([O-])OP(=O)([O-])OC[C@H]3O[C@@H](N4C=NC5=C4N=CN=C5N)[C@H](OP(=O)([O-])[O-])[C@@H]3O)[C@@H](O)[C@H]2O)=C1
- H2O (WATER; mnx:WATER), H2O, charge 0, SMILES [H]O[H]
- 4-Methylthiobutanaldoxime (MNXM722851; keggC:C17241), C5H11NOS, charge 0, SMILES CSCCC/C=N/O
- O2 (MNXM735438; chebi:15379), O2, charge 0, SMILES O=O
- L-cysteine (MNXM738068; chebi:35235), C3H7NO2S, charge 0, SMILES [NH3+][C@@H](CS)C(=O)[O-]
- NADPH (MNXM738702; chebi:57783), C21H26N7O17P3, charge -4, SMILES NC(=O)C1=CN([C@@H]2O[C@H](COP(=O)([O-])OP(=O)([O-])OC[C@H]3O[C@@H](N4C=NC5=C4N=CN=C5N)[C@H](OP(=O)([O-])[O-])[C@@H]3O)[C@@H](O)[C@H]2O)C=CC1

The same reaction in each source database:
- ModelSEED rxn23782 (RXN-2207.c): 2 NADPH + O2 + L-Cysteine + 4-Methylthiobutanaldoxime = 2 H2O + 2 NADP + S-(4-methylthiobutylhydroximoyl)-L-cysteine
